Pathway: methylglyoxal degradation
Organism: Ruegeria pomeroyi (strain ATCC 700808 / DSM 15171 / DSS-3) (Silicibacter pomeroyi)

Class: Secondary metabolite metabolism

Sub-pathway: (R)-lactate from methylglyoxal
Step 2 of 2: Hydroxyacylglutathione hydrolase, gene gloB (SPO3168), UniProt Q5LNN5, EC 3.1.2.6
  an S-(2-hydroxyacyl)glutathione + H2O = a 2-hydroxy carboxylate + glutathione + H(+) [RHEA:21864]
  Cofactors: Zn(2+)
  Function: Thiolesterase that catalyzes the hydrolysis of S-D-lactoyl-glutathione to form glutathione and D-lactic acid.
  Evidence for the pathway: by sequence model
